Enzyme: lysine---pyruvate 6-transaminase
EC 2.6.1.71
Class: Transferases > Transferring nitrogenous groups > Transaminases
Systematic name: L-lysine:pyruvate aminotransferase
Also called: lysine-pyruvate aminotransferase; Lys-AT

## Reaction
L-lysine + pyruvate = (S)-2-amino-6-oxohexanoate + L-alanine

## Reactions in KEGG
L-Lysine + Pyruvate <=> L-2-Aminoadipate 6-semialdehyde + L-Alanine (R00453)

## Substrates
L-lysine; pyruvate

## Products
(S)-2-amino-6-oxohexanoate; L-alanine

## History
EC 2.6.1.71 created 1990, modified 2011

## References
Schmidt H et al. A novel enzyme, L-lysine : pyruvate aminotransferase, catalyses the first step of lysine catabolism in Pichia guilliermondii. FEMS Microbiol Lett 49:203-206 (1988)
